Ligand: bezacitinib
Type: synthetic organic, approved drug

Targets:
1. Janus kinase 1 [JAK1] (inhibitor, inhibition; pIC50 7.7; human)
2. Janus kinase 2 [JAK2] (inhibitor, inhibition; pIC50 9.7; human)
3. Janus kinase 3 [JAK3] (inhibitor, inhibition; pIC50 7.6; human)
4. tyrosine kinase 2 [TYK2] (inhibitor, inhibition; pIC50 8.1; human)